Sarin
Macaca fascicularis, Comparative Toxicogenomics Database, MeSH D012524

Sarin results in decreased activity of protein:
- ACHE (PMID 20888357)

Interactions in context:
- N,N'-monomethylenebis(pyridiniumaldoxime) inhibits the reaction [Sarin results in decreased activity of ACHE protein] (PMID 20888357)
